Heparin
Cricetinae, Comparative Toxicogenomics Database, MeSH D006493

Effects on cell and tissue processes:
- Heparin results in decreased cell population proliferation, in Kidney, Cell Line (PMID 1891763)
